NAD(+) biosynthesis in Chlorobium limicola (strain DSM 245 / NBRC 103803 / 6330)

Class: Cofactor biosynthesis

Sub-pathway: deamido-NAD(+) from nicotinate D-ribonucleotide
Step 1 of 1: Probable nicotinate-nucleotide adenylyltransferase, gene nadD (Clim_2485), UniProt B3EIJ2, EC 2.7.7.18
  nicotinate beta-D-ribonucleotide + ATP + H(+) = deamido-NAD(+) + diphosphate [RHEA:22860]
  Evidence for the pathway: by sequence model
